a nascent peptidoglycan (mycobacteria) (cpd44924) in ModelSEED biochemistry

formula C130H205N16O49P2R, charge -6; SMILES *O[C@H]1[C@H](O)[C@@H](NC(C)=O)[C@H](O[C@H]2[C@H](O[C@H](C)C(=O)N[C@@H](C)C(=O)N[C@H](CCC(=O)N[C@@H](CCC[C@@H]([NH3+])C(=O)[O-])C(=O)N[C@H](C)C(=O)N[C@H](C)C(=O)[O-])C(=O)[O-])[C@@H](NC(C)=O)[C@H](O[C@H]3[C@H](O)[C@@H](NC(C)=O)[C@H](O[C@H]4[C@H](O[C@H](C)C(=O)N[C@@H](C)C(=O)N[C@H](CCC(=O)N[C@@H](CCC[C@@H]([NH3+])C(=O)[O-])C(=O)N[C@H](C)C(=O)N[C@H](C)C(=O)[O-])C(=O)[O-])[C@@H](NC(C)=O)[C@@H](OP(=O)([O-])OP(=O)([O-])OC/C=C(/C)CC/C=C(/C)CC/C=C(/C)CC/C=C(/C)CC/C=C(/C)CC/C=C(/C)CC/C=C(/C)CC/C=C(\C)CC/C=C(\C)CCC=C(C)C)O[C@@H]4CO)O[C@@H]3CO)O[C@@H]2CO)O[C@@H]1CO

Synonyms: decaprenyl-diphospho-{[N-acetyl-beta-D-glucosaminyl(1->4)]-N-acetylmuramoyl-L-alanyl-D-glutamyl-L-lysyl-D-alanyl-D-alanine}n

MetaCyc CPD-24794

Consumed in:
- 3 H2O + a peptidoglycan internal segment (mycobacteria) + a nascent peptidoglycan (mycobacteria) <=> 4 D-Alanine + a peptidoglycan with D,D cross-links  (mycobacteria) (rxn57353)
- 3 H2O + a peptidoglycan internal segment (mycobacteria) + a nascent peptidoglycan (mycobacteria) <=> 4 D-Alanine + a peptidoglycan with L,D cross-links  (mycobacteria) (rxn60284)